Fructose and mannose metabolism in Acetobacter pomorum
Subsystem of Ankrah2021 - Genome scale metabolic model of Drosophila gut microbe Acetobacter pomorum (BioModels MODEL2002040003), a genome-scale metabolic model of Acetobacter pomorum. It holds 6 reactions and 6 genes.

reaction | equation | compartment | EC | gene rule | PMID
Sorbitol-6-phosphate dehydrogenase | NAD+ + D-Sorbitol 6-phosphate <-> D-Fructose 6-phosphate + H+ + NADH | cytoplasm | 1.1.1.140 | ApDm4_1152 or ApDm4_1152 | -
Xylose isomerase | D-Glucose <-> D-Fructose | cytoplasm | 5.3.1.5 | ApDm4_2315 | -
Hexokinase (D-fructose:ATP) | ATP + D-Fructose -> ADP + D-Fructose 6-phosphate + H+ | cytoplasm | 2.7.1.4 | ApDm4_2429 or ApDm4_0174 | -
MANAD_D | D-Mannitol + NAD+ <-> D-Fructose + H+ + NADH | cytoplasm | 1.1.1.17 | ApDm4_0799 | -
Mannose-1-phosphate guanylyltransferase (GDP) | GDP + H+ + D-Mannose 1-phosphate -> GDP-D-mannose + Phosphate | cytoplasm | 2.7.7.22 | ApDm4_2268 | -
D-glucitol:NADP+ oxidoreductase | NADP+ + D-Sorbitol -> H+ + NADPH + L-Sorbose | cytoplasm | 1.1.1.289 | ApDm4_0799 | -

Genes: ApDm4_1152, ApDm4_2429, ApDm4_0174, ApDm4_2315, ApDm4_2268, ApDm4_0799